MNXR131852: fucosylgalactoside 3-alpha-galactosyltransferase

Reaction: UDP (MNXM1102128) + alpha-D-Galactosyl-1,3-alpha-L-fucosyl-1-benzyl (MNXM166951) = UDP-alpha-D-galactose (MNXM1104754) + 1-Benzyl-alpha-L-fucoside (MNXM165466)
Not balanced or not checked.
Compounds:
- UDP (MNXM1102128; chebi:58223), C9H11N2O12P2, charge -3, SMILES O=C1C=CN([C@@H]2O[C@H](COP(=O)([O-])OP(=O)([O-])[O-])[C@@H](O)[C@H]2O)C(=O)N1
- alpha-D-Galactosyl-1,3-alpha-L-fucosyl-1-benzyl (MNXM166951; sabiorkM:28553)
- UDP-alpha-D-galactose (MNXM1104754; chebi:66914), C15H22N2O17P2, charge -2, SMILES O=C1C=CN([C@@H]2O[C@H](COP(=O)([O-])OP(=O)([O-])O[C@H]3O[C@H](CO)[C@H](O)[C@H](O)[C@H]3O)[C@@H](O)[C@H]2O)C(=O)N1
- 1-Benzyl-alpha-L-fucoside (MNXM165466; sabiorkM:28554)
EC numbers: 2.4.1.37 (fucosylgalactoside 3-alpha-galactosyltransferase)

The same reaction in each source database:
- SABIO-RK 13217: UDP-D-galactose + 1-Benzyl-alpha-L-fucoside = UDP + alpha-D-Galactosyl-1,3-alpha-L-fucosyl-1-benzyl
